A drug group

## Class
  Analgesic

Name of this drug group: Opioid receptor agonist/antagonist
KEGG drug group DG01587

## Members
  D00838  Dezocine (USAN)
  Meptazinol
  D08182  Meptazinol (INN)
  D04924  Meptazinol hydrochloride (USAN)
  Nalmefene
  D05111  Nalmefene (USAN/INN)
  D02104  Nalmefene hydrochloride  <US>
  D10812  Nalmefene hydrochloride hydrate (JAN)  <JP>
  Trimebutine
  D08639  Trimebutine (INN)
  D01500  Trimebutine maleate (JP18)  <JP>
  Diprenorphine
  D07863  Diprenorphine (INN)
  D07864  Diprenorphine hydrochloride
